Blockade, L-Type Calcium Channels
Key event 1529, AOP-Wiki

Level of organisation: Molecular
Cell type: cardiac muscle cell
Organ: heart
Downstream events: Decrease, Calcium currents; Altered, Action Potential

Part of:
- L-type calcium channel blockade leading to heart failure via decrease in cardiac contractility (AOP 261, as molecular initiating event)
- Inhibiton of L-Type Calcium Channels leading to heart failure via QT interval prolongation and Torsades de Pointes (TdP) (AOP 552, as molecular initiating event)